The Cation-Chloride Cotransporter (CCC) Family (TC 2.A.30)
==========================================================

Transporter Classification Database family. Class 2: Electrochemical Potential-driven Transporters; subclass 2.A: Porters (uniporters, symporters, antiporters). Superfamily: APC Superfamily. 36 transport systems.

2.A.30.1.1  NaCl/KCl symporter; the orthologue in humans when mutated can be responsible for Bartter syndrome, an autosomal recessive disease (Stechman et al., 2007).
  Example: NaCl/KCl cotransporter of Rattus norvegicus [Animals]
  Substrates: sodium chloride, potassium chloride
  Protein: Slc12a1 (P55016) - Solute carrier family 12 member 1 - Rattus norvegicus (Rat) - 12 TMS - Membrane / Multi-pass membrane protein
  PMIDs: 8021284
  Pfam: PF00324, PF08403

2.A.30.1.2  Solute carrier family 12 member 1 (Bumetanide-sensitive sodium-(potassium)-chloride cotransporter 2) (Kidney-specific Na-K-Cl symporter, NKCC2) Mutations cause type I Bartter syndrome (BS), a life threatening kidney disease featuring arterial hypotension along with electrolyte abnormalities (Adachi et al. 2007). An OS9-mediated ERAD pathway in renal cells degrades immature NKCC2 proteins (Seaayfan et al. 2015). It is regulated by AMPK (see 8.A.104.1.1). The WNK kinase-dependent pathway can affect both the trafficking and the intrinsic activity of NKCC2, which therefore plays a doubly important role in carrier regulation (Marcoux et al. 2019). The gene encodes three splice variants. They are identical to each other except for TMS2 and the following connecting segment (CS2). These variants do not share the same localization, transport characteristics and physiological roles along the thick assending loop of Henle (Marcoux et al. 2019). NKCC2 regulation in the thick ascending limb has been updated and involves membrane trafficking, phosphorylation, and protein-protein interactions (Maskey et al. 2024).
  Example: SLC12A1 of Homo sapiens [Animals]
  Substrates: sodium chloride, potassium chloride
  Protein: SLC12A1 (Q13621) - Solute carrier family 12 member 1 - Homo sapiens (Human) - 12 TMS - Membrane / Multi-pass membrane protein
  PMIDs: 8640224, 16572171, 21613606
  Pfam: PF00324, PF08403

2.A.30.1.3  Sodium-coupled cation-chloride cotransporter of 859 aas and 11 TMSs. There are three paralogues (Piermarini et al. 2017).
  Example: CCC of Aedes aegypti (Yellowfever mosquito) (Culex aegypti)
  Substrates: potassium(1+)
  Protein: Q177B7 - AAEL006180-PA - Aedes aegypti (Yellowfever mosquito) - 11 TMS

2.A.30.1.4  Bumetanide-sensitive NaCl/KCl symporter (basolateral), NKCC1 or SLC12A2 (may also transport NH4+ and water); (Worrell et al., 2008; Hamann et al., 2010). Loop diuretic and ion binding residues have been identified (Somasekharan et al., 2012). NKCC1 is important for regulating cell volume, hearing, blood pressure, and hyperpolarizing GABAergic and glycinergic signaling in the central nervous system. NKCC1 is the major Cl--loader responsible for the depolarizing action of GABA/glycine receptors at postnatal days 3-5 in cochlear nucleus neurons (Witte et al. 2014). Its activity is stimulated by ammonia (Hertz et al. 2015). NKCC maintains Cl- gradients to sustain pacemaker activity (TC# 1.A.1.5.10) in interstitial cells of Cajal (Zhu et al. 2016). It uses the existing Na+ and/or K+ gradients to move Cl- into or out of cells. NKCC1 plays fundamental roles in regulating trans-epithelial ion movement, cell volume, chloride homeostasis and neuronal excitability. Yang et al. 2020 reported a cryo-EM structure of human NKCC1 captured in a partially loaded, inward-open state. NKCC1 assembles into a dimer, with the first ten TMSs harboring the transport core and TM11-TM12 helices lining the dimer interface. TMSs 1 and 6 break alpha-helical geometry halfway across the lipid bilayer where ion binding sites are organized around these discontinuous regions. NKCC1 may harbor multiple extracellular entryways and intracellular exit sites, raising the possibility that K+, Na+, and Cl- ions may traverse along their own routes for translocation (Yang et al. 2020). It is present in the basolateral membrane of crypt epithelial cells and mediates uptake of these three ions into these cells (A. Quach, personal communication). NKCC1 mediates trans-epithelial Cl- secretion and regulates excitability of some neurons, while NKCC2 is critical to renal salt reabsorption. Bumetanide is a mainstay for treating edema and hypertension. Cryo-EM structures reveal an outward-facing conformation of NKCC1, showing bumetanide wedged into a pocket in the extracellular ion translocation pathway. Zhao et al. 2022 defined the translocation pathway and the conformational changes necessary for ion translocation. An NKCC1 dimer was observed with separated transmembrane domains and extensive transmembrane and C-terminal domain interactions. An N-terminal phosphoregulatory domain that interacts with the C-terminal domain, suggests a mechanism whereby (de)phosphorylation regulates NKCC1 by tuning the strength of this domain association (Zhao et al. 2022). The cryo-EM structure of the human NKCC1 transporter revealed the mechanisms of ion coupling and specificity (Neumann et al. 2022). In human tissue, NKCC1 plays a critical role in regulating cytoplasmic volume, fluid intake, chloride homeostasis, and cell polarity. Moseng et al. 2022 reported four structures of human NKCC1, both in the absence and presence of loop diuretic (bumetanide or furosemide), using single-particle cryoEM. These structures reveal various novel conformations of the hNKCC1 dimer. They also reveal two drug-binding sites located at the transmembrane and cytosolic carboxyl-terminal domains, respectively. This allows delineation of an inhibition mechanism that involves a coupled movement between the cytosolic and transmembrane domains of hNKCC1 (Moseng et al. 2022). Genetic loss of NKCC1 gives rise to Bartter Syndrome (Cunha and Heilberg 2018; see Bartter Syndrome in Wilipedia). The basolateral calciumsensing receptor has the ability to downregulate the activity of this transporter upon activation. Once transported into the tubule cells, sodium ions are actively transported across the basolateral membrane by Na+,K+-ATPases, and chloride ions pass by facilitated diffusion through basolateral chloride channels. Potassium, however, is able to diffuse back into the tubule lumen through apical potassium channels, returning a net positive charge to the lumen and establishing a positive voltage between the lumen and interstitial space. This charge gradient is obligatory for the paracellular reabsorption of both calcium and magnesium ions. Gut microbial nitrogen recycling and cellular uptake of ammoniumallows the improvment of bortezomib resistance in multiple myeloma (Zhu et al. 2024). NKCC1 operates through a rocking-bundle mechanism (Ruiz Munevar et al. 2024). Ammonium enters multiple myeloma (MM) cells via SLC12A2, promoting chromosomal instability and drug resistance by stabilizing the NEK2 ser/thr protein kinase. Furosemide, a loop diuretic, downregulates SLC12A2, thereby inhibiting ammonium uptake by MM cells and improving progression-free survival (Zhu et al. 2024). NKCC1 operates through a rocking-bundle mechanism (Ruiz Munevar et al. 2024). SLC12A2 is a theraputic target for colorectal cancer (Chen et al. 2024). Inhibiting the NKCC1/AQP4 pathway has a beneficial effect on neurological injury in a rat model of high-altitude cerebral edema (Geng et al. 2025).
  Example: SLC12A2 or NKCC1 of Homo sapiens [Animals]
  Substrates: chloride, sodium(1+), potassium(1+), ammonium, water
  Protein: SLC12A2 (P55011) - Solute carrier family 12 member 2 - Homo sapiens (Human) - 11 TMS - Membrane / Multi-pass membrane protein
  Structures: 6PZT
  OMIM: 600840
  PMIDs: 7629105, 11700976, 17525332, 18220336, 18669648, 21613606
  Pfam: PF00324, PF08403

2.A.30.1.5  NaCl/KCl symporterAnimalsNaCl/KCl symporter of Squalus acanthias (Shark)
  Protein: SLC12A2 (P55013) - Solute carrier family 12 member 2 - Squalus acanthias (Spiny dogfish) - 11 TMS - Membrane / Multi-pass membrane protein
  PMIDs: 8134373
  Pfam: PF00324, PF08403

2.A.30.1.6  Solute carrier family 12 (potassium/chloride transporters), member 9. Biallelic loss-of-function variants of SLC12A9 cause lysosome dysfunction and a syndromic neurodevelopmental disorder (Accogli et al. 2024). Upregulation of SLC12A3 and SLC12A9 confers aggressiveness and unfavorable prognosis in uveal melanoma (Yan et al. 2023).
  Example: SLC12A9 of Homo sapiens [Animals]
  Protein: SLC12A9 (Q9BXP2) - Solute carrier family 12 member 9 - Homo sapiens (Human) - 12 TMS - Cell membrane / Multi-pass membrane protein
  PMIDs: 10871601, 11239002, 12853948, 15489334
  Pfam: PF00324

2.A.30.1.7  solute carrier family 12 (potassium/chloride transporters), member 8 of 714 aas and 13 TMSs in a 6 + 5 + 2 TMS arrangement. This system has been imiplicated in Autism Spectrum Disease (Ben-Mahmoud et al. 2024).
  Example: SLC12A8 of Homo sapiens [Animals]
  Protein: SLC12A8 (A0AV02) - Solute carrier family 12 member 8 - Homo sapiens (Human) - 13 TMS - Membrane / Multi-pass membrane protein
  PMIDs: 11863360, 14702039, 17974005, 16641997, 15489334, 16297188
  Pfam: PF00324

2.A.30.1.8  Na+,K+,Cl--cotransporter, NKCC1or Slc12a2/a4, of 1136 aas and 12 TMSs. Ion transport via an ortholog is oxygen-sensitive and is regulated by two different oxygen sensors in crucian carp (Carassius carassius) (Berenbrink et al. 2006). Chew et al. 2019 determined the cryo-EM structure which defined the architecture of this protein family and revealed how cytosolic and transmembrane domains are strategically positioned for communication. Structural analyses, functional characterizations and computational studies revealed the ion-translocation pathway, ion-binding sites and key residues involved in transport activity, thus providing insights into ion selectivity, coupling and translocation, and establishing a framework for understanding the physiological functions of CCCs as well as interpreting disease-related mutations (Chew et al. 2019). The 3-D structures of this protein and the humanKCC! (TC# 2.A.30.1.4) have been compared and reviewed (Delpire and Guo 2020). While cation-Cl- cotransporters share the overall architecture of carriers belonging to the amino acid-polyamine-organocation (APC) superfamily and some of their substrate binding sites, several new features have been revealed. (1) The large extracellular domain between TMSs 5 and 6 stabilizes the dimer and forms a cap that likely participates in extracellular gating. (2) Conservation of the K+ and Cl- binding sites and a second Cl- coordination site were revealed. (3) an extracellular gate is formed by conserved salt bridges between charged residues located toward the ends of TMSs 3 and 4, and there is an additional neighboring bridge in the hKCC1 structure. (4) Multiple points of contacts occur between the monomers forming the cotransporter homodimer units. These involve the TMSs, the COOH-terminal domains, and the large extracellular loop for hKCC1 (Delpire and Guo 2020).
  Example: NKCC of Danio rerio (Zebrafish) (Brachydanio rerio)
  Protein: slc12a2 (Q6IQW8) - Solute carrier family 12 member 2 - Danio rerio (Zebrafish) (Brachydanio rerio) - 12 TMS

2.A.30.1.9  Possible NaCl/KCl symporter Animals NaCl/KCl cotransporter of Manduca sexta
  Protein: Q25479 - Bumetanide-sensitive sodium-(potassium)-chloride cotransporter - Manduca sexta (Tobacco hawkmoth) (Tobacco hornworm) - 13 TMS - Membrane / Multi-pass membrane protein
  PMIDs: 7550244
  Pfam: PF00324

2.A.30.1.10  The Na+/K+Cl- cotransporter, NKCC1 of 1036 aas and 11 or 12 TMSs. In several insects, it is involved in prostaglandin E2-promoted immune responses. PGE2 mediates oenocytoid cell lysis (a class of lepidopteran hemocytes: OCL) via a specific membrane receptor to release inactive prophenoloxidase (PPO) into the hemolymph (Shrestha et al. 2015).
  Example: NKCC1 of Bombyx mori (Silk moth) [Animals]
  Protein: H9IW41 - Uncharacterized protein - Bombyx mori (Silk moth) - 11 TMS

2.A.30.1.11  NaCl symporter (activated by phosphorylation of the N-terminal domain upon Cl- depletion (Pacheco-Alvarez et al., 2006)). The thiazide sensitive Na+:Cl- cotransporter (NCC) provides the principal route for salt reabsorption in the apical membrane of the distal convoluted tubule (DCT) in mammals and plays a fundamental role in managing blood pressure. The cotransporter is targeted by thiazide diuretics, a highly prescribed medication that is effective in treating arterial hypertension and edema (Moreno et al. 2023). The structure has been solved by cryoEM, and the structure/function relationships have been reviewed (Moreno et al. 2023).
  Example: NaCl cotransporter of Rattus norvegicus [Animals]
  Protein: Slc12a3 (P55018) - Solute carrier family 12 member 3 - Rattus norvegicus (Rat) - 11 TMS - Membrane / Multi-pass membrane protein
  PMIDs: 8021284
  Pfam: PF00324, PF08403

2.A.30.1.12  Electroneutral NaCl symporter, NCC (Gitelman syndrome transporter) (Correia et al. 2022; Bi et al. 2023). NCC is also an Interleukin-18 (IL18)-binding protein that collaborates with the IL18 receptor in cell signaling, inflammatory molecule expression, and experimental atherogenesis (Wang et al. 2015). NCC and the α- and γ-subunits of the epithelial Na+ channel, which together determine salt balance and blood pressure, directly interact with each other with functional consequences (Mistry et al. 2016). The cryo-EM structure of the human sodium-chloride cotransporter, NCC, has been solved (Nan et al. 2022). NCC mediates the coupled import of sodium and chloride across the plasma membrane, playing vital roles in kidney extracellular fluid volume and blood pressure control. The full-length structure of human NCC, with 2.9 Å resolution for the transmembrane domain and 3.8 Å for the carboxyl-terminal domain, has been solved. In this structure, NCC adopts an inward-open conformation and a domain-swap dimeric assembly. Conserved ion binding sites among the cation-chloride cotransporters and the Na2 site are observed in the structure. A unique His residue in the substrate pocket in NCC potentially interacts with Na1 and Cl1 and might also mediate the coordination of Na2 through a Ser residue. Putative observed water molecules may participate in the coordination of ions and TM coupling. Together with transport activity assays, this structure provides the first glimpse of NCC and defines ion binding sites, promoting drug development for hypertension targeting on NCC (Nan et al. 2022). NCC drives salt reabsorption in the kidney and plays a decisive role in balancing electrolytes and blood pressure. Thiazide and thiazide-like diuretics inhibit NCC-mediated renal salt retention and have been cornerstones for treating hypertension and edema since the 1950s. Zhao et al. 2024 determined NCC co-structures individually complexed with the thiazide drug hydrochlorothiazide, and two thiazide-like drugs chlorthalidone and indapamide, revealing that they fit into an orthosteric site and occlude the NCC ion translocation pathway. Aberrant NCC activation by the WNKs-SPAK kinase cascade underlies Familial Hyperkalemic Hypertension. Zhao et al. 2024 showed that an intracellular amino-terminal motif of NCC, once phosphorylated, associates with the carboxyl-terminal domain, and together, they interact with the transmembrane domain. These interactions suggest a phosphorylation-dependent allosteric network that directly influences NCC ion translocation. A missense variant in the SLC12A3 gene enhances aberrant splicing causing Gitelman syndrome (Law et al. 2025). Finerenone provides a novel treatment for Gitelman syndrome (Jiang et al. 2024). Upregulation of SLC12A3 and SLC12A9 confers aggressiveness and unfavorable prognosis in uveal melanoma (Yan et al. 2023). Gitelman syndrome (GS) is one of the most common hereditary renal tubular disorders, characterised by hypokalemia, hypomagnesemia, hypocalciuria, and metabolic alkalosis. The primary cause of this disorder resides in the SLC12A3 gene, which encodes the NaCl cotransporter in the distal convoluted tubule, and for which more than 500 mutations associated with GS have been described (Tomás-Simó et al. 2025).
  Example: SLC12A3 (NCC) of Homo sapiens [Animals]
  Substrates: chloride, sodium(1+)
  Protein: SLC12A3 (P55017) - Solute carrier family 12 member 3 - Homo sapiens (Human) - 11 TMS - Membrane / Multi-pass membrane protein
  OMIM: 263800, 600968
  PMIDs: 8528245, 8812482, 15616553, 8900229, 8954067, 9734597, 10988270, 10616841, 11168953, 11940055, 12008755, 12112667, 15069170, 15687331, 16429844, 17654016, 17873326, 17885550, 14702039, 21613606, 22406640
  Pfam: PF00324, PF08403

2.A.30.1.13  KCl symporter, KCC1. Water can be cotransported with KCl (Mollajew et al., 2010). KCCs are regulated through an N-terminal plug of the ion pathway (Kock Flygaard et al. 2021). KCC1 shows anion specificity in the order: Cl- > SCN- = Br- > PO4-3 > I- (Mercado et al. 2000).
  Example: KCl cotransporter KCC1 of Rattus norvegicus (Q63632) [Animals]
  Substrates: chloride, bromide, iodide, water, isothiocyanato group, inorganic phosphate
  Protein: Slc12a4 (Q63632) - Solute carrier family 12 member 4 - Rattus norvegicus (Rat) - 12 TMS - Membrane / Multi-pass membrane protein
  PMIDs: 8663127, 10564083
  Pfam: PF00324, PF03522

2.A.30.1.14  KCl symporter KCC2. It influences postsynaptic AMPA receptor content and lateral diffusion in dendritic spines (Gauvain et al., 2011). It plays a role in inhibitory and excitatory neurotransmission in neurons (Chamma et al., 2012). KCC2 transport activity requires the highly conserved L(675) in the C-terminal β1 strand (Döding et al., 2012). Direct physical coupling between the GABA-A receptor and the KCC2 chloride transporter underlies ionic plasticity in cerebellar purkinje neurons in response to brain-derived neurotrophic factor (BDNF) (Huang et al., 2013). KCC2 is neuron-specific and is essential for Cl(-) homeostasis and fast inhibitory synaptic transmission in the mature CNS. KCC2 is regulated by the single-pass transmembrane protein neuropilin and tolloid like-2 (Neto2). Neto2 is required to maintain the normal abundance of KCC2 and specifically associates with the active oligomeric form of the transporter (Ivakine et al. 2013). Loss of the Neto2:KCC2 interaction reduced KCC2-mediated Cl- extrusion, resulting in decreased synaptic inhibition in hippocampal neurons. KCC2 mediates the efflux of Cl-out of neurons and plays a role in inhibitory GABAergic and glycinergic neurotransmission. It also participates in the regulation of various physiological processes of neurons, including cell migration, dendritic outgrowth, spine morphology, and dendritic synaptogenesis (Wu et al. 2016). Down-regulation of KCC2 is associated with multiple neurological diseases and is particularly relevant to acute central nervous system (CNS) injury. Structural changes in the extracellular loop 2 of the murine KCC2 potassium chloride cotransporter modulate ion transport (Hartmann et al. 2021). Gephyrin, the main scaffolding molecule at GABAergic synapses, interacts with KCC2 to regulate its surface expression and function in cortical neurons (Al Awabdh et al. 2021). The expression system influences the stability, maturation efficiency, and oligomeric properties of KCC2 (Kok et al. 2024). VEGF, but not BDNF, prevents the downregulation of KCC2 induced by axotomy in extraocular motoneurons (Capilla-López et al. 2024).
  Example: KCl cotransporter KCC2 of Rattus norvegicus [Animals]
  Substrates: chloride, potassium(1+)
  Protein: Slc12a5 (Q63633) - Solute carrier family 12 member 5 - Rattus norvegicus (Rat) - 12 TMS - Membrane / Multi-pass membrane protein
  PMIDs: 8663311, 17715129, 9930699, 11551954
  Pfam: PF00324

2.A.30.1.15  KCl symporter, KCC3 (Andermann Syndrome protein) of 1150 aas and 12 TMSs. Erythroid-specific inactivation of Slc12a6/Kcc3 by EpoR promoter-driven Cre expression reduces K-Cl cotransport activity in mouse erythrocytes (Shmukler et al. 2022). Both KCC3b and KCC3a seem to be needed for maintaining cell volume during enhanced inward cotransport of Na+-glucose in proximal tubules and Na+-HCO3- in intercalated cells (Ferdaus and Delpire 2023). In addition, apical KCC3a might couple to pendrin function to recycle Cl-, particularly in conditions of low salt diet and therefore low Cl- delivery to the distal tubule. This function is critical in alkalemia, and KCC3a function in the pendrin-expressing cells may contribute to the K+ loss which is observed in alkalemia (Ferdaus and Delpire 2023). Renewable and highly specific binders against KCC3 have been isolated (Gelová et al. 2024).
  Example: SLC12A6 of Homo sapiens [Animals]
  Substrates: chloride, potassium(1+)
  Protein: SLC12A6 (Q9UHW9) - Solute carrier family 12 member 6 - Homo sapiens (Human) - 12 TMS - Membrane / Multi-pass membrane protein
  Structures: 6Y5R, 6Y5V
  OMIM: 218000, 604878
  PMIDs: 10600773, 10187864, 10347194, 12368912, 17974005, 11551954, 18669648, 19690332, 16048901, 14702039, 16572171, 15489334, 21613606
  Pfam: PF00324, PF03522

2.A.30.1.16  Solute carrier family 12 member 7 (Electroneutral potassium-chloride cotransporter 4) (K-Cl cotransporter 4, KCC4) It has an anion selectivity of Cl- > Br- > PO4-3 = I- > SCN- for KCC4) (Mercado et al. 2000).
  Example: SLC12A7 (KCC4) of Homo sapiens [Animals]
  Substrates: chloride, bromide, iodide, isothiocyanato group
  Protein: SLC12A7 (Q9Y666) - Solute carrier family 12 member 7 - Homo sapiens (Human) - 11 TMS - Membrane / Multi-pass membrane protein
  PMIDs: 10347194, 15372022, 15489334, 11214971, 17974005, 10913127, 18669648, 19690332, 21613606
  Pfam: PF00324

2.A.30.1.17  Solute carrier family 12 member 4 (Electroneutral potassium-chloride cotransporter 1, KCC1) (Erythroid K-Cl cotransporter 1) (hKCC1). It is activated by cell swelling and may contribute to cell volume homeostasis as well as being involved in the regulation of basolateral Cl- exit in NaCl absorbing epithelia. Isoform 4 has no transport activity. The kinase, WNK3, activates NKCC1/2 and NCC but inhibits the KCCs (Cruz-Rangel et al. 2011). Liu et al. 2019 presented cryo-EM structures of human KCC1 in potassium chloride or sodium chloride at 2.9- to 3.5-Å resolution. KCC1 exists as a dimer, with both extracellular and transmembrane domains involved in dimerization. The structural and functional analyses, along with computational studies, reveal one potassium site and two chloride sites in KCC1, which are all required for the ion transport activity. The structure reveals an inward-facing conformation, with the extracellular gate occluded. The KCC1 structures allowed the authors to model a potential ion transport mechanism in KCCs and provide a blueprint for drug design (Liu et al. 2019). KCC1 bound with the VU0463271 inhibitor in an outward-open state has been solved (Zhao et al. 2022). In contrast to many other amino acid-polyamine-organocation transporter cousins, opening the KCC1 extracellular ion permeation path does not involve hinge-bending motions of TMS 1 and TMS6 half-helices. Instead, rocking of TMS3 and TMS8, together with displacements of TMS4, TMS9, and a conserved intracellular loop 1 helix, underlie alternate opening and closing of extracellular and cytoplasmic vestibules. KCC1 exists in one of two distinct dimeric states via different intersubunit interfaces (Zhao et al. 2022).
  Example: SLC12A4 of Homo sapiens [Animals]
  Protein: SLC12A4 (Q9UP95) - Solute carrier family 12 member 4 - Homo sapiens (Human) - 12 TMS - Membrane / Multi-pass membrane protein
  Structures: 6KKR, 6KKT, 6KKU
  PMIDs: 8663127, 9516379, 15489334, 11551954, 10564083, 18669648, 19690332, 21613606
  Pfam: PF00324, PF03522

2.A.30.1.18  Solute carrier family 12 member 5 (Electroneutral potassium-chloride cotransporter 2) (K-Cl cotransporter 2) (hKCC2) (Neuronal K-Cl cotransporter) of 1139 aas and 12 TMSs. Direct physical coupling between the GABA-A receptor and the KCC2 chloride transporter underlies ionic plasticity in cerebellar purkinje neurons in response to brain-derived neurotrophic factor (BDNF) (Huang et al., 2013). KCC2 is responsible for maintaining low Cl- concentrations in neurons of the CNS. Loss of activity of this transporter provides a mechanism underlying several neurological and psychiatric disorders, including epilepsy, motor spasticity, stress, anxiety, schizophrenia, morphine-induced hyperalgesia and chronic pain (Gagnon et al. 2013). Mediates chloride extrusion in mature neurons, and it regulates the development and morphology of dendritic spines through structural interactions with the actin cytoskeleton through interaction with the b isoform of Rac/Cdc42 guanine nucleotide exchange factor, β-PIX (Llano et al. 2015). KCC2 affects the maturation of glycinergic synapses in cultured spinal cord neurons (Schwale et al. 2016). Kainate receptors regulate KCC2 expression in the hippocampus (Pressey et al. 2017). It is is required for neuronal Cl- homeostasis. As a major extruder of intracellular chloride, it establishes the low neuronal Cl- levels required for chloride influx after binding of GABA-A and glycine to their receptors, with subsequent hyperpolarization and neuronal inhibition (Puskarjov et al. 2014). Postnatal changes in expression in the forebrain of mice bearing a mutant nicotinic subunit has been linked to Sleep-Related Epilepsy (Amadeo et al. 2018). KCC2 regulates neuronal excitability and hippocampal activity via interaction with Task-3 channels (Goutierre et al. 2019). Coordinated downregulation of KCC2 and the GABAA receptor contributes to inhibitory dysfunction during seizure induction (Wan et al. 2020). The expression system influences stability, maturation efficiency, and oligomeric properties of KCC2 (Kok et al. 2024).
  Example: SLC12A5 of Homo sapiens [Animals]
  Substrates: chloride, potassium chloride, potassium(1+)
  Protein: SLC12A5 (Q9H2X9) - Solute carrier family 12 member 5 - Homo sapiens (Human) - 12 TMS - Membrane / Multi-pass membrane protein
  PMIDs: 12106695, 11780052, 15489334, 16344560, 10574461, 21613606, 16959974
  Pfam: PF00324

2.A.30.1.19  K+,Cl--cotransporter, KCC or Slc12a5b of 1117 aas and 12 TMSs. Ion transport via an ortholog is oxygen-sensitive and is regulated by two different oxygen sensors in crucian carp (Carassius carassius) (Berenbrink et al. 2006).
  Example: KCC of Danio rerio (Zebrafish) (Brachydanio rerio)
  Protein: E9QC71 - Solute carrier family 12 (potassium/chloride transporter), member 5b - Danio rerio (Zebrafish) - 11 TMS

2.A.30.1.20  Possible NaCl/KCl or KCl symporter, Axi4 PlantsAxi4 of Nicotiana tabacum
  Protein: LOC107785819 (O22526) - Axi4 - Nicotiana tabacum (Common tobacco) - 11 TMS - Membrane / Multi-pass membrane protein
  PMIDs: 9312044
  Pfam: PF00324

2.A.30.1.21  K+/Cl- Cotransporter, Kcc-2, of 1129 aas and probably 11 TMSs in a 5 + 6 TMS arrangement. The expression of its gene was responsive to the presence of Ivermectin at 10 to 100 nM concentrations (Dube et al. 2023).
  Example: Kcc-2 of Caenorhabditis elegans
  Substrates: chloride, potassium(1+)
  Protein: kcc-2 (H2KZC3) - K+/Cl- Cotransporter - Caenorhabditis elegans - 12 TMS - Membrane / Multi-pass membrane protein

2.A.30.2.1  Possible NaCl/KCl symporter Eukaryota Metazoa NaCl/KCl cotransporter of Manduca sexta
  Substrates: sodium chloride, potassium chloride

2.A.30.2.2  The Na+/K+Cl- cotransporter, NKCC1, involved in prostaglandin E2-promoted immune responses. PGE2 mediates oenocytoid cell lysis (a class of lepidopteran hemocytes: OCL) via a specific membrane receptor to release inactive prophenoloxidase (PPO) into the hemolymph (Shrestha et al. 2015).
  Example: NKCC1 of Spodoptera exigua (Beet armyworm) (Noctua fulgens)
  Substrates: chloride, sodium(1+), potassium(1+)

2.A.30.3.1  NaCl/KCl symporter (basolateral), NKCC1 (may also transport NH4+ and water); (Worrell et al., 2008; Hamann et al., 2010). Loop diuretic and ion binding residues have been identified (Somasekharan et al., 2012). NKCC1 is the major Cl--loader responsible for the depolarizing action of GABA/glycine receptors at postnatal days 3-5 in cochlear nucleus neurons (Witte et al. 2014). Stimulated by ammonia (Hertz et al. 2015). NKCC maintains Cl- gradients to sustain pacemaker activity (TC# 1.A.1.5.10) in interstitial cells of Cajal (Zhu et al. 2016).
  Example: Eukaryota Metazoa SLC12A2 of Homo sapiens
  Substrates: sodium chloride, potassium chloride, ammonium, water

2.A.30.3.2  NaCl/KCl symporter Eukaryota Metazoa NaCl/KCl symporter of Squalus acanthias (Shark)
  Substrates: sodium chloride, potassium chloride

2.A.30.3.3  solute carrier family 12 (potassium/chloride transporters), member 9 Eukaryota Metazoa SLC12A9 of Homo sapiens
  Substrates: chloride, potassium(1+)

2.A.30.3.4  solute carrier family 12 (potassium/chloride transporters), member 8 Eukaryota Metazoa SLC12A8 of Homo sapiens
  Substrates: chloride, potassium(1+)

2.A.30.4.1  NaCl symporter (activated by phosphorylation of the N-terminal domain upon Cl- depletion (Pacheco-Alvarez et al., 2006)) Eukaryota Metazoa NaCl cotransporter of Rattus norvegicus
  Substrates: sodium chloride

2.A.30.4.2  Electroneutral NaCl symporter, NCC (Gitelman syndrome transporter). NCC is also an Interleukin-18 (IL18)-binding protein that collaborates with the IL18 receptor in cell signaling, inflammatory molecule expression, and experimental atherogenesis (Wang et al. 2015). NCC and the α- and γ-subunits of the epithelial Na+ channel, which together determine salt balance and blood pressure, directly interact with each other with functional consequences (Mistry et al. 2016).
  Example: Eukaryota Metazoa SLC12A3 (NCC) of Homo sapiens
  Substrates: sodium chloride

2.A.30.5.1  KCl symporter, KCC1. Water can be cotransported with KCl (Mollajew et al., 2010).
  Example: Eukaryota Metazoa KCl cotransporter KCC1 of Rattus norvegicus (Q63632)
  Substrates: potassium chloride, water

2.A.30.5.2  KCl symporter KCC2. It influences postsynaptic AMPA receptor content and lateral diffusion in dendritic spines (Gauvain et al., 2011). It plays a role in inhibitory and excitatory neurotransmission in neurons (Chamma et al., 2012). KCC2 transport activity requires the highly conserved L(675) in the C-terminal β1 strand (Döding et al., 2012). Direct physical coupling between the GABA-A receptor and the KCC2 chloride transporter underlies ionic plasticity in cerebellar purkinje neurons in response to brain-derived neurotrophic factor (BDNF) (Huang et al., 2013). KCC2 is neuron-specific and is essential for Cl(-) homeostasis and fast inhibitory synaptic transmission in the mature CNS. KCC2 is regulated by the single-pass transmembrane protein neuropilin and tolloid like-2 (Neto2). Neto2 is required to maintain the normal abundance of KCC2 and specifically associates with the active oligomeric form of the transporter (Ivakine et al. 2013). Loss of the Neto2:KCC2 interaction reduced KCC2-mediated Cl- extrusion, resulting in decreased synaptic inhibition in hippocampal neurons. KCC2 mediates the efflux of Cl-out of neurons and plays a role in inhibitory GABAergic and glycinergic neurotransmission. It also participates in the regulation of various physiological processes of neurons, including cell migration, dendritic outgrowth, spine morphology, and dendritic synaptogenesis (Wu et al. 2016). Down-regulation of KCC2 is associated with multiple neurological diseases and is particularly relevant to acute central nervous system (CNS) injury.
  Example: Eukaryota Metazoa KCl cotransporter KCC2 of Rattus norvegicus
  Substrates: potassium chloride

2.A.30.5.3  KCl symporter, KCC3 (Andermann Syndrome protein) Eukaryota Metazoa SLC12A6 of Homo sapiens
  Substrates: potassium chloride

2.A.30.5.4  Solute carrier family 12 member 7 (Electroneutral potassium-chloride cotransporter 4) (K-Cl cotransporter 4) Eukaryota Metazoa SLC12A7 of Homo sapiens
  Substrates: potassium chloride

2.A.30.5.5  Solute carrier family 12 member 4 (Electroneutral potassium-chloride cotransporter 1) (Erythroid K-Cl cotransporter 1) (hKCC1) Eukaryota Metazoa SLC12A4 of Homo sapiens
  Substrates: potassium chloride

2.A.30.5.6  Solute carrier family 12 member 5 (Electroneutral potassium-chloride cotransporter 2) (K-Cl cotransporter 2) (hKCC2) (Neuronal K-Cl cotransporter). Direct physical coupling between the GABA-A receptor and the KCC2 chloride transporter underlies ionic plasticity in cerebellar purkinje neurons in response to brain-derived neurotrophic factor (BDNF) (Huang et al., 2013). KCC2 is responsible for maintaining low Cl- concentrations in neurons of the CNS. Loss of activity of this transporter provides a mechanism underlying several neurological and psychiatric disorders, including epilepsy, motor spasticity, stress, anxiety, schizophrenia, morphine-induced hyperalgesia and chronic pain (Gagnon et al. 2013). Mediates chloride extrusion in mature neurons, and it regulates the development and morphology of dendritic spines through structural interactions with the actin cytoskeleton through interaction with the b isoform of Rac/Cdc42 guanine nucleotide exchange factor, β-PIX (Llano et al. 2015). KCC2 affects the maturation of glycinergic synapses in cultured spinal cord neurons (Schwale et al. 2016). Kainate receptors regulate KCC2 expression in the hippocampus (Pressey et al. 2017).
  Example: Eukaryota Metazoa SLC12A5 of Homo sapiens
  Substrates: chloride, potassium(1+)

2.A.30.6.1  Possible NaCl/KCl or KCl symporter, Axi4 Eukaryota Viridiplantae Axi4 of Nicotiana tabacum
  Substrates: sodium chloride, potassium chloride